Ortholog: 6'''-hydroxyparomomycin oxidase
KEGG ortholog K20584
Symbol: livQ, parQ
EC: 1.1.3.-

Reactions catalysed:
6'''-Deamino-6'''-hydroxyparomomycin II + Oxygen <=> 6'''-Deamino-6'''-oxoparomomycin II + Hydrogen peroxide (R11284)

Pathways:
Neomycin, kanamycin and gentamicin biosynthesis (map00524)
Biosynthesis of secondary metabolites (map01110)

Cross-references:
COG: COG2303

References:
Clausnitzer D et al. The oxidoreductases LivQ and NeoQ are responsible for the different 6'-modifications in the aminoglycosides lividomycin and neomycin. J Appl Microbiol 111:642-51 (2011) doi:10.1111/j.1365-2672.2011.05082.x
